A simplified model showing basic differences in the myogenic molecular mechanisms responsible for the initiation of contraction followed by its fade in the phasic (denoted by white tracing line) vs
Ca2+/calmodulin/MLCK pathway initiates, and RhoA/ROCK maintains, the internal anal sphincter smooth muscle tone. Satish Rattan. Am J Physiol Gastrointest Liver Physiol. 2017 Jan 1;312(1):G63-G66. PMC5283903, F1

A: a simplified model showing basic differences in the myogenic molecular mechanisms responsible for the initiation of contraction followed by its fade in the phasic (denoted by white tracing line) vs. development of tone followed by its maintenance in the tonic (denoted by red tracing line) smooth muscles. Typical examples of truly phasic smooth muscles are those of esophageal body (EB) and anococcygeus (ASM), while those of tonic smooth muscles are lower esophageal sphincter (LES) and internal anal sphincter (IAS). In this illustration, smooth muscle contraction in rat ASM (induced by electrical field stimulation) and spontaneous tone in the rat IAS (without any stimulus) represent phasic and tonic activities, respectively. Initial events for the contractility both in the phasic and tonic smooth muscles are similar as they are dependent on increase in intracellular Ca2+ ([Ca2+]i), followed by formation of Ca2+/calmodulin complex and activation of MLCK leading to increase in p-MLC20. The triggers for the initial phasic contraction and tone maintenance have been discussed in the text. As indicated by highlighted bold letters, myosin light-chain phosphatase (MLCP) plays a critical role in the characteristic fading of contraction in the phasic and in the maintenance of developed tone in the tonic smooth muscle. Once initiated, the phasic contraction quickly fades because of dephosphorization of p-MLC20 by active MLCP and lack of other support mechanisms to maintain high levels of p-MLC20. However, in the tonic smooth muscles, the basal tone is sustained because higher levels of p-MLC20 are maintained primarily via inhibition of MLCP by RhoA/ROCK-mediated phosphorylation of regulatory subunit of MLCP (p-MYPT1) and other effects as laid out in B. In the tonic smooth muscles, RhoA/ROCK may be either constitutively active or GPCR activated. This figure does not reveal the sources of increase in [Ca2+]i and the role of actin polymerization and cytoskeleton reorganization in the smooth muscle contractility. These features are, however, discussed in the text. ↑↓, an increase or decrease, respectively, in the expression or activity; *, for simplicity only the major target of RhoA/ROCK (MYPT1 which is phosphorylated by RhoA/ROCK) is shown here. RhoA/ROCK does, however, have the additional ability to increase p-MLC20 as shown in B. B: different mechanisms by which RhoA/ROCK can increase p-MLC20 for the sustained contraction initiated by Ca2+/calmodulin/MLCK as follows via 1) inhibition of MLCP through phosphorylation of its regulatory subunit MYPT1 (p-MYP1); 2) phosphorylation of protein kinase C-potentiated inhibitor (CPI-17) (p-CPI-17) that causes subsequent inhibition of MLCP via its catalytic subunit PP1c and via p-MYPT1; and 3) MLCK-like effect. In addition, this illustration suggests a partial role of PKC in the mediation of basal smooth muscle tone by phosphorylation of CPI-17; and double arrow between RhoA/ROCK and PKC suggests a cross talk between the two pathways. An increase in p-MLC20 initiated by Ca2+/calmodulin/MLCK and sustained by RhoA/ROCK activation leads to smooth muscle contraction, while its dephosphorylation via MLCP causes relaxation. For more details, consult text.
